Alteration, Wnt pathway leads to Feminisation or incomplete development, Primary and accessory male sex organs
Key event relationship 338, AOP-Wiki
Upstream event: Alteration, Wnt pathway
Downstream event: Feminisation or incomplete development, Primary and accessory male sex organs

Part of:
- Androgen receptor antagonism leading to adverse effects in the male foetus (mammals) (AOP 19)